PF-429242
Homo sapiens, Comparative Toxicogenomics Database, MeSH C570314

PF-429242 results in decreased expression of mRNA:
- FASN, HMGCR, HMGCS1, SCD (PMID 27378817)

PF-429242 results in decreased expression of protein:
- FASN, HMGCR, SCD, TP53 (PMID 28483521)

PF-429242 results in decreased cleavage of protein:
- SREBF1 (PMID 28483521)

Effects on cell and tissue processes:
- PF-429242 results in decreased cellular metabolic process, in Pancreas, Cell Line, Tumor (PMID 28483521)
